Organism: Homo sapiens
Source: DIANA-TarBase

Experimentally supported targets (142):
RPS23, G3BP1, CEBPB, JMJD1C, SS18, MTMR9, CTDSPL2, NFIX, RAB21, TUT4, CDC42SE2, PDCD1LG2, ZNF792, QKI, PPP2CB, TACC1, PABPC3, PRRC1, NEIL2, SERPINE1, RSBN1L, PPFIBP1, IPCEF1, RETREG2, STRBP,
GNAQ, OPTN, EHF, CPEB4, DPF2, GP2, ZNF292, ANXA4, ZNF638, ATF7IP, C2CD3, NADK2, SEL1L, HNRNPH2, SOD2, AKR7A2, GSPT1, HK1, SERPINB2, STON2, PAPSS2, TMPO, PXN, SLC4A7, LTBP1,
PTPN14, AFF4, FBXW11, YWHAH, RIF1, UBAP2L, RASA1, SLC35F5, ACP3, NR3C1, MBNL1, NSD3, RPL22, ARHGAP12, SLC7A6, PAXBP1, ISY1, MORF4L2, RASA3, SLC25A3, MESD, EPS8, HNRNPF, CCT7, HOOK1,
AKAP11, DDX3X, SIK2, PEX5, ZC3H18, PRDX1, ARHGAP29, FAM32A, KDELR2, RESF1, PPARA, PNPO, BIRC6, TIMP2, LPP, NRDC, PHLDB2, TUBA1B, ELL, ENAH, TFRC, CDC50A, TASOR, TM4SF1, CYTH3,
FRK, TSR1, UBE2D3, HYOU1, MMADHC, HAT1, DNAJC16, DMXL1, TNPO1, KIAA1958, DNAJC13, RBBP7, BTG2, SEPTIN2, NT5E, ELL2, YDJC, RPLP1, LPGAT1, RCAN1, SF1, MATR3, NDUFC1, DDX17, GLRA2,
RRAGB, RUNX1T1, NABP1, DIDO1, UTP3, PNRC1, ZBTB25, ZC3H12C, ARPP19, CAPZA1, H2AC11, SOCS5, STARD13, SNPH, HSPD1, HSPA9, TLNRD1

microRNA: hsa-miR-421
